PltA, Flavin-dependent halogenase (MITE MITE0000507; uniprot Q4KCZ0, genpept AAD24884.1)

Organism: Pseudomonas protegens Pf-5
Cluster: pyoluteorin (MIBiG BGC0000127)
Cofactors: FAD, NAD, NADP
Dichlorination of an aminoacyl-S-carrier substrate (pyrrolyl-S-PltL)in the pyoluteorin pathway. Flavin reductase is not encoded in pyolteorin genecluster. SsuE was used instead. Concentration-dependent Br possible. Stereochemistry could not be depicted due to incompatibility with validation engine.

Reaction 1: halogenation. Iterate dichlorination of pyrrolyl-S-PltL complex.
  *SC(=O)c1ccc[nH]1 => *SC(=O)c1cc(Cl)c(Cl)[nH]1 (Initial chlorination of position 5 followed by 4 of pyrrolyl-S-PltL complex yielding 4,5-dichloropyrrolyl-S-PltL) [intermediate]
  reaction SMARTS: [#7:1]1:[#6:3]:[#6:2]:[#6:4]:[#6:5](-[#6:99](=[#8:98])-[#16:97]-[*]):1>>[#7:1]1:[#6:3](-[Cl]):[#6:2](-[Cl]):[#6:4]:[#6:5](-[#6:99](=[#8:98])-[#16:97]-[*]):1
  evidence: Heterologous expression, In vitro assay; doi:10.1016/j.jsb.2015.09.013
Reaction 2: halogenation. iterate bromination of pyrrolyl-S-PltL complex.
  *SC(=O)c1ccc[nH]1 => *SC(=O)c1cc(Br)c(Br)[nH]1 (Initial bromination of position 5 followed by 4 of pyrrolyl-S-PltL complex yielding 4,5-dichloropyrrolyl-S-PltL) [intermediate]
  reaction SMARTS: [#7:1]1:[#6:3]:[#6:2]:[#6:4]:[#6:5](-[#6:99](=[#8:98])-[#16:97]-[*]):1>>[#7:1]1:[#6:3](-Br):[#6:2](-Br):[#6:4]:[#6:5](-[#6:99](=[#8:98])-[#16:97]-[*]):1
  evidence: Heterologous expression, In vitro assay; doi:10.1016/j.jsb.2015.09.013

References: doi:10.1073/pnas.0506964102, doi:10.1016/j.jsb.2015.09.013